L-Sorbosonate (cpd11314) in ModelSEED biochemistry

formula C6H9O7, charge -1, mass 193.0; SMILES O=C([O-])C(=O)[C@@H](O)[C@H](O)[C@@H](O)CO; InChIKey VBUYCZFBVCCYFD-NUNKFHFFSA-M

Synonyms: 2-Dehydro-L-gulonate; 2-Dehydro-L-idonate; 2-Dehydro-L-idonic acid; 2-Keto-L-gulonate; 2-Keto-L-gulonic acid; 2-Oxo-L-gulonate; 2-dehydro-L-gulonate; 2-dehydro-L-idonate

KEGG C15673; MetaCyc CPD-13059; ChEBI 36602; BiGG 2dhguln

Formed in:
- NADP + L-Idonate <=> NADPH + H+ + L-Sorbosonate (rxn14148)
- H+ + 2,5-diketo-D-gluconate + NADH-P-OR-NOP <=> L-Sorbosonate + NAD-P-OR-NOP (rxn22391, EC 1.1.1.-)
- H2O + L-Ascorbate <=> L-Sorbosonate (rxn22394)
- H2O + Acceptor + L-sorbosone 2,6-lactone <=> H+ + L-Sorbosonate + Donor-H2 (rxn25347, EC 1.1.1.-)
- NADH + H+ + 2,5-diketo-D-gluconate <=> NAD + L-Sorbosonate (rxn37103, EC 1.1.1.-)
- NAD + L-Idonate <=> NADH + H+ + L-Sorbosonate (rxn49805)
- H2O + NAD + L-sorbosone 2,6-lactone <=> NADH + 2 H+ + L-Sorbosonate (rxn60349)
Consumed in:
- NADP + L-Sorbosonate <=> NADPH + H+ + 2,5-diketo-D-gluconate (rxn14063, EC 1.1.1.346)
- H+ + L-Sorbosonate + NADH-P-OR-NOP <=> L-Idonate + NAD-P-OR-NOP (rxn22393, EC 1.1.1.-)